Organism: Homo sapiens

## Subunits
Caspase-8 (CASP8, UniProt Q14790), EC 3.4.22.61. Most upstream protease of the activation cascade of caspases responsible for the TNFRSF6/FAS mediated and TNFRSF1A induced cell death. Binding to the adapter molecule FADD recruits it to either receptor. The resulting aggregate called death-inducing signaling complex (DISC) performs CASP8 proteolytic activation. The active dimeric enzyme is then liberated from the DISC and free to activate downstream apoptotic proteases. Proteolytic fragments of the N-terminal propeptide (termed CAP3, CAP5 and CAP6) are likely retained in the DISC. Cleaves and activates CASP3, CASP4, CASP6, CASP7, CASP9 and CASP10. May participate in the GZMB apoptotic pathways. Cleaves ADPRT. Hydrolyzes the small-molecule substrate, Ac-Asp-Glu-Val-Asp-|-AMC. Likely target for the cowpox virus CRMA death inhibitory protein. Isoform 5, isoform 6, isoform 7 and isoform 8 lack the catalytic site and may interfere with the pro-apoptotic activity of the complex.
FAS-associated death domain protein (FADD, UniProt Q13158). Apoptotic adaptor molecule that recruits caspase-8 or caspase-10 to the activated Fas (CD95) or TNFR-1 receptors. The resulting aggregate called the death-inducing signaling complex (DISC) performs caspase-8 proteolytic activation. Active caspase-8 initiates the subsequent cascade of caspases mediating apoptosis. Involved in interferon-mediated antiviral immune response, playing a role in the positive regulation of interferon signaling.
Tumor necrosis factor receptor superfamily member 6 (FAS, UniProt P25445). Receptor for TNFSF6/FASLG. The adapter molecule FADD recruits caspase-8 to the activated receptor. The resulting death-inducing signaling complex (DISC) performs caspase-8 proteolytic activation which initiates the subsequent cascade of caspases (aspartate-specific cysteine proteases) mediating apoptosis. FAS-mediated apoptosis may have a role in the induction of peripheral tolerance, in the antigen-stimulated suicide of mature T-cells, or both. The secreted isoforms 2 to 6 block apoptosis (in vitro).

Enzyme or complex: FAS-FADD-CASP8 complex